MNXR114496: reaction in the MetaNetX namespace

Reaction: 3,4-dihydroxybenzoate + CO2 + NADP(+) + H2O = 4-Hydroxyisophthalic acid + O2 + NADPH
Mass and charge balanced.
Compounds:
- 3,4-dihydroxybenzoate (MNXM1137687; chebi:36241), C7H5O4, charge -1, SMILES O=C([O-])C1=CC(O)=C(O)C=C1
- CO2 (MNXM13; chebi:16526), CO2, charge 0, SMILES O=C=O
- NADP(+) (MNXM5; chebi:58349), C21H25N7O17P3, charge -3, SMILES NC(=O)C1=CC=C[N+]([C@@H]2O[C@H](COP(=O)([O-])OP(=O)([O-])OC[C@H]3O[C@@H](N4C=NC5=C4N=CN=C5N)[C@H](OP(=O)([O-])[O-])[C@@H]3O)[C@@H](O)[C@H]2O)=C1
- H2O (WATER; mnx:WATER), H2O, charge 0, SMILES [H]O[H]
- 4-Hydroxyisophthalic acid (MNXM37537; chebi:229985), C8H6O5, charge 0, SMILES O=C(O)C1=CC=C(O)C(C(=O)O)=C1
- O2 (MNXM735438; chebi:15379), O2, charge 0, SMILES O=O
- NADPH (MNXM738702; chebi:57783), C21H26N7O17P3, charge -4, SMILES NC(=O)C1=CN([C@@H]2O[C@H](COP(=O)([O-])OP(=O)([O-])OC[C@H]3O[C@@H](N4C=NC5=C4N=CN=C5N)[C@H](OP(=O)([O-])[O-])[C@@H]3O)[C@@H](O)[C@H]2O)C=CC1
EC numbers: 1.14.13; 1.14.13.-

The same reaction in each source database:
- KEGG R11198: 4-Hydroxyisophthalate + Oxygen + NADPH + H+ <=> 3,4-Dihydroxybenzoate + H2O + NADP+ + CO2
- MetaCyc RXN-16974: 4-hydroxyisophthalate + dioxygen + NADPH + 2 H+ => protocatechuate + CO2 + NADP+ + H2O
- ModelSEED rxn42482: NADPH + O2 + 2 H+ + 4-hydroxyisophthalate = H2O + NADP + CO2 + Protocatechuate
